AMP biosynthesis via de novo pathway in Francisella tularensis subsp. tularensis (strain FSC 198)

Class: Purine metabolism

Sub-pathway: AMP from IMP
Step 1 of 2: Adenylosuccinate synthetase, gene purA (FTF0204), UniProt Q14JN1, EC 6.3.4.4
  IMP + L-aspartate + GTP = N(6)-(1,2-dicarboxyethyl)-AMP + GDP + phosphate + 2 H(+) [RHEA:15753]
  Cofactors: Mg(2+)
  Location: Cytoplasm
  Function: Plays an important role in the de novo pathway of purine nucleotide biosynthesis. Catalyzes the first committed step in the biosynthesis of AMP from IMP.
  Evidence for the pathway: by sequence model
